IFI30 (Homo sapiens): relations recorded in Comparative Toxicogenomics Database
Gene-to-gene relations here were derived automatically, often by joining two papers through a shared chemical. They need not mean that one gene acts on the other.

IFI30 has its expression controlled by INS [PMID 28628672]; NOG [PMID 27188386]; TGFB1 [PMID 30165855].
IFI30 is affected by 17beta-estradiol [PMID 30165855]; 2,3,7,8-tetrachlorodibenzodioxine [PMID 19933214, 20106945, 21632981, 34747641]; 3-isobutyl-1-methyl-7H-xanthine [PMID 28628672]; 5-aza-2'-deoxycytidine [PMID 17330099]; Aflatoxin B2 alpha [PMID 30157460]; Copper [PMID 20971185]; Lactic Acid [PMID 30851411]; Licochalcone B [PMID 33647349]; Resveratrol [PMID 25888808]; acetylsalicylic acid [PMID 15928584]; aflatoxin B1 [PMID 30157460]; aldehyde [PMID 25014914]; all-trans-retinoic acid [PMID 15894607]; atrazine [PMID 22378314]; benzo[a]pyrene [PMID 19152381, 20106945, 21632981, 22228805, 27901495, 32234424]; benzo[e]pyrene [PMID 30157460]; bisphenol A [PMID 15223131, 31601247, 34585602]; bisphenol F [PMID 28628672]; butanal [PMID 26079696]; cadmium atom [PMID 24376830]; cisplatin [PMID 27392435, 27594783]; copper(II) sulfate [PMID 19549813]; cyclosporin A [PMID 20106945, 25562108, 27989131]; dexamethasone [PMID 28628672]; dorsomorphin [PMID 27188386].
IFI30 is affected by entinostat [PMID 26272509, 27188386]; folic acid [PMID 22975265]; fulvestrant [PMID 31601247]; indometacin [PMID 28628672]; lucanthone [PMID 21148553]; menadione [PMID 20044591]; methapyrilene [PMID 30157460]; nickel atom [PMID 25583101]; nickel sulfate [PMID 22714537]; panobinostat [PMID 26272509, 27188386]; pentanal [PMID 26079696]; phenobarbital [PMID 19159669]; polychlorobiphenyl [PMID 21334430]; propanal [PMID 26079696]; quercetin [PMID 21632981]; sodium arsenite [PMID 16322246, 20816728, 29301061]; sodium dichromate [PMID 17685462]; sulforaphane [PMID 26833863]; sunitinib [PMID 31533062]; testosterone undecanoate [PMID 19074003]; trichostatin A [PMID 28542535]; valproic acid [PMID 15901671, 19101580, 20546886, 21427059, 23179753, 24383497 and 7 more]; vorinostat [PMID 17330099].